PKD1P4 (Homo sapiens): relations recorded in Comparative Toxicogenomics Database

PKD1P4 is affected by bisphenol A [PMID 33670352]; sodium arsenite [PMID 34032870].